Three Closely Related Spodoptera Species Similarly Affect Gene Expression and Phytohormone Levels but Differentially Induce Volatile Emissions in Maize
Three Closely Related Spodoptera Species Similarly Affect Gene Expression and Phytohormone Levels but Differentially Induce Volatile Emissions in Maize. Wenfeng Ye, et al. Plant Cell Environ. 2026 Jan 19;49(5). PMC13051760, F4

KEGG (Kyoto Encyclopedia of Genes and Genomes) network of the key pathways of differentially expressed genes (DEGs) in maize induced by different treatments compared with corresponding control in mechanical damage plus oral secretion (OS) application and OS incubation experiment. (A) Network of the upregulated KEGG pathways in maize, comparing mechanical damage plus application of OS of S. frugiperda (MD‐Sf), S. exigua (MD‐Se), S. littoralis (MD‐Sl), and mechanical damage alone (MD). (B) Network of the upregulated and downregulated KEGG pathways in maize, comparing incubation in OS of S. frugiperda (I‐Sf), S. exigua (I‐Se), S. littoralis (I‐Sl), and water (I‐W). The grey lines indicate connections between pathways. Colour coding represents the degree of nodes. For full datasets, refer to Supporting Information S6: Table S4
